HSV ICP6 to extrinsic apoptotic pathway
KEGG network element N00579, Homo sapiens
Type: Pathogen

## Definition
ICP6 -| CASP8

## Steps
(1) ICP6 (UL39) inhibits CASP8.

## Perturbants
* K19448 (ICP6)  UL39; Simplexvirus ribonucleoside-diphosphate reductase large subunit

## Genes
* CASP8; caspase 8 (GeneID 841)

## Network maps
* Apoptosis (nt06524)
* Herpes simplex virus 1 (HSV-1) (nt06168)

## Pathways
* Herpes simplex virus 1 infection (hsa05168)

## Diseases
* Herpes simplex virus infection (H00365)

## References
* Yu X and He S. The interplay between human herpes simplex virus infection and the apoptosis and necroptosis cell death pathways. Virol J 13:77 (2016) doi:10.1186/s12985-016-0528-0
* Dufour F et al. The ribonucleotide reductase R1 subunits of herpes simplex virus types 1 and 2 protect cells against TNFalpha- and FasL-induced apoptosis by interacting with caspase-8. Apoptosis 16:256-71 (2011) doi:10.1007/s10495-010-0560-2
